sulfanitran
Canis lupus familiaris, Comparative Toxicogenomics Database, MeSH C009349

Sulfanitran results in increased activity of protein:
- ABCC2 (PMID 12702717)
